Pathway figure: Link between inflammatory mediators, autophagy, and metabolic reprogramming
Paper: The interactive role of inflammatory mediators and metabolic reprogramming in pancreatic cancer. Yuuki Ohara, et al. Trends Cancer. ;8(7):556-569. PMC9233125, F3
Candidate Homo sapiens genes, from OCR of the figure and alias matching: IL24, TH, GOT2, GOT1, CXCL2

Caption: Cytokines work as either an inducer or an inhibitor of autophagy. Conversely, autophagy inhibits production of cytokines including IL-1α, IL-1β, and IL-18 and also facilitates the production of IFN-γ, TNF-α, IL-6, IL-8, and CXCL2. Cytokines, including IL-6, TNF-α and TGF-β, increase glucose uptake, glycolysis, and ROS scavenging pathway. Due to an increased demand of energy, cancer cells shift metabolism from mitochondrial oxidative phosphorylation (OXPHOS) to anaerobic glycolysis. This shift can decrease mitochondrial metabolism accompanied by reduced ROS accumulation. ROS as an inflammatory mediator also regulates metabolism in cancer. ROS can induce glycolysis through stabilization of HIF-1α. Glycolysis, PPP, glutaminolysis, fatty acid oxidation, and one-carbon metabolism act as redox pathway to regulate ROS levels. PPP plays an important role in promoting cancer cell proliferation by increasing reduced nicotinamide adenine dinucleotide phosphate (NADPH) to scavenge ROS. NADPH is also generated through the non-canonical malate-aspartate shuttle to maintain redox balance in PDAC. The expression of aspartate transaminase (GOT1), which convers aspartate and α-ketoglutarate (α-KG) into oxaloacetate (OAA) and glutamate, regulates this pathway. Elevated autophagy level in PDAC cells is required for protecting cells from ROS, responding to increased metabolic and energy demand, and preventing DNA damage, resulting in cancer cell survival.
